Organism: Homo sapiens

Regulation collected from pathway and interaction resources:
- GSK3B (Glycogen synthase kinase-3 beta) inhibits [this gene product] [SIGNOR, Sparser, Wang; PMID 28381424, 27507854]
- Signalling regulators without a cited paper, each activates [this gene product]: CAMK1, CAMK1D, CAMK1G, CAMK2A, CAMK2B, CAMK2D, CAMK2G, CAMK4, MAPK1, MAPK11, MAPK12, MAPK13, MAPK14, MAPK3, PRKACA+PRKACB+PRKACG, RPS6KA4, RPS6KA5 [KEGG-MEDICUS]; PRKACA, PRKACB, PRKACG, PRKX [Wang]
- PPARA (Peroxisome proliferator-activated receptor alpha) induces transcription of [this gene product] [ExTRI, GEREDB, NTNU.Curated; PMID 20006574]
- Binding partners, no direction known: ATF6 [HPRD, SPIKE; PMID 16469704, 17145710]; BTRC [BioGRID, HINT; PMID 26108621, 27029215, 33961781]; CEBPG [HPRD, SPIKE; PMID 12805554, 16713569]; CREB3 [IntAct, SPIKE, Wang; PMID 20102225, 23661758, 16713569]; CREB3L1 [HPRD, SPIKE, Wang; PMID 12805554, 16713569]; CREB3L4 [SPIKE, Wang; PMID 16713569]; USP7 [HPRD, SPIKE; PMID 16713569]

Intercellular roles and location: intracellular, transmembrane, transmembrane predicted

Target: CREB3L3
Identifier: Q68CJ9
Protein name: Cyclic AMP-responsive element-binding protein 3-like protein 3